Serine/threonine-protein kinase PKH2 (PKH2, UniProt Q12236)

Organism: Saccharomyces cerevisiae S288C
EC: 2.7.11.1

Regulation
Serine/threonine-protein kinase PKH2 activates (+) Phosphorylated protein kinase C-like 1

Function
Serine/threonine-protein kinase which is part sphingolipid-mediated signaling pathway that is required for the internalization step of endocytosis by regulating eisosome assembly and organization, and modulating the organization of the plasma membrane. Phosphorylates and activates PKC1. Activates YPK1 and YPK2, 2 components of signaling cascade required for maintenance of cell wall integrity. Required for stress-induced P-body assembly and regulates global mRNA decay at the deadenylation step.